Molybdopterin biosynthesis in Methanothermobacter marburgensis (strain ATCC BAA-927 / DSM 2133 / JCM 14651 / NBRC 100331 / OCM 82 / Marburg) (Methanobacterium thermoautotrophicum)

Class: Cofactor biosynthesis

Member: Probable GTP 3',8-cyclase, gene moaA (MTBMA_c01360), UniProt Q50746, EC 4.1.99.22
  GTP + AH2 + S-adenosyl-L-methionine = (8S)-3',8-cyclo-7,8-dihydroguanosine 5'-triphosphate + 5'-deoxyadenosine + L-methionine + A + H(+) [RHEA:49576]
  Cofactors: [4Fe-4S] cluster
  Function: Catalyzes the cyclization of GTP to (8S)-3',8-cyclo-7,8-dihydroguanosine 5'-triphosphate.
  Evidence for the pathway: by sequence model
